Organism: Clostridium kluyveri (strain ATCC 8527 / DSM 555 / NBRC 12016 / NCIMB 10680 / K1)

Sub-pathway: deamido-NAD(+) from nicotinate D-ribonucleotide
Step 1 of 1: Probable nicotinate-nucleotide adenylyltransferase, gene nadD (CKL_0883), UniProt A5N6K3, EC 2.7.7.18
  nicotinate beta-D-ribonucleotide + ATP + H(+) = deamido-NAD(+) + diphosphate [RHEA:22860]
  Function: Catalyzes the reversible adenylation of nicotinate mononucleotide (NaMN) to nicotinic acid adenine dinucleotide (NaAD).
  Evidence for the pathway: by sequence model

Sub-pathway: quinolinate from iminoaspartate
Step 1 of 1: Quinolinate synthase, gene nadA (CKL_0748), UniProt A5N670, EC 2.5.1.72
  iminosuccinate + dihydroxyacetone phosphate => quinolinate + phosphate + 2 H2O + H(+) [RHEA:25888]
  Cofactors: [4Fe-4S] cluster
  Location: Cytoplasm
  Evidence for the pathway: by sequence model

Pathway: NAD(+) biosynthesis (cofactor biosynthesis) in Clostridium kluyveri (strain ATCC 8527 / DSM 555 / NBRC 12016 / NCIMB 10680 / K1).
